DUMP biosynthesis in Chloroflexus aurantiacus (strain ATCC 29366 / DSM 635 / J-10-fl)

Class: Pyrimidine metabolism

Sub-pathway: dUMP from dCTP (dUTP route)
Step 1 of 2: dCTP deaminase, gene dcd (Caur_0990), UniProt A9WHV4, EC 3.5.4.13
  dCTP + H2O + H(+) = dUTP + NH4(+) [RHEA:22680]
  Evidence for the pathway: by sequence model
